Organism: Bos taurus
Type: enzyme
EC: 2.5.1.18
General function: Involved in glutathione transferase activity
Specific function: Conjugation of reduced glutathione to a wide number of exogenous and endogenous hydrophobic electrophiles. Protects against the thiol-mediated metal-catalysed oxidative inactivation of enzymes.

## Associated metabolites
Glutathione

Protein: Glutathione S-transferase Mu 1 (gene GSTM1, UniProt Q9N0V4, BMDBP01260)